1D-1-Guanidino-3-amino-1,3-dideoxy-scyllo-inositol 6-phosphate (cpd02923) in ModelSEED biochemistry

formula C7H17N4O7P, charge 0, mass 301.0; SMILES NC(=[NH2+])N[C@@H]1[C@@H](O)[C@H]([NH3+])[C@@H](O)[C@H](O)[C@H]1OP(=O)([O-])[O-]; InChIKey YFFQDNQRUIYSNO-FUHDGFEASA-N

Synonyms: 1D-3-amino-1-guanidino-1,3-dideoxy-scyllo-inositol 6-phosphate; N1-amidinostreptamine 6-phosphate; N1-Amidinostreptamine 6-phosphate

KEGG C11351; MetaCyc CPD-12064

Formed in:
- ATP + 1D-1-Guanidino-3-amino-1,3-dideoxy-scyllo-inositol <=> ADP + H+ + 1D-1-Guanidino-3-amino-1,3-dideoxy-scyllo-inositol 6-phosphate (rxn39922)
Consumed in:
- L-Arginine + 1D-1-Guanidino-3-amino-1,3-dideoxy-scyllo-inositol 6-phosphate <=> Ornithine + Streptidine 6-phosphate (rxn39506)